One subsystem of OptFlux repository model iCAC490, a genome-scale metabolic model of Clostridium acetobutylicum ATCC 824: 9 reactions and 6 genes.

reaction | equation | compartment | EC | gene rule | PMID
5-methyltetrahydrofolate:ferredoxin oxidoreductase | 2 H+ + Reduced ferredoxin + 5,10-Methylenetetrahydrofolate ⇌ Oxidized ferredoxin + 5-Methyltetrahydrofolate | cytoplasm | 1.5.7.1 | Unassigned | -
5,10-Methylenetetrahydrofolate:dUMP C-methyltransferase | 5,10-Methylenetetrahydrofolate + dUMP ⇌ dTMP + Dihydrofolate | cytoplasm | 2.1.1.45 | CAC3003 | -
S-Aminomethyldihydrolipoylprotein:(6S)-tetrahydrofolate | H+ + 5-Formyltetrahydrofolate ⇌ H2O + 5,10-Methenyltetrahydrofolate | cytoplasm | 2.1.2.10 | Unassigned | -
5,10-Methenyltetrahydrofolate 5-hydrolase (decyclizing) | H2O + 5,10-Methenyltetrahydrofolate ⇌ H+ + 10-Formyltetrahydrofolate | cytoplasm | 3.5.4.9, 6.3.4.3 | CAC2083|CAC3201 | -
10-Formyltetrahydrofolate:5'-phosphoribosylglycinamide | 10-Formyltetrahydrofolate + 5'-Phosphoribosylglycinamide → Tetrahydrofolate + 5'-Phosphoribosyl-N-formylglycinamide | cytoplasm | 2.1.2.2 | CAC1394 | -
10-Formyltetrahydrofolate:5'-phosphoribosyl-5-amino-4- | 10-Formyltetrahydrofolate + 1-(5'-Phosphoribosyl)-5-amino-4-imidazolecarboxamide ⇌ 0.16 H+ + Tetrahydrofolate + 1-(5'-Phosphoribosyl)-5-formamido-4-imidazolecarboxamide | cytoplasm | 2.1.2.3 | CAC1395 | -
S-adenosyl-L-methionine:sarcosine N-methyltransferase | 5-Formyltetrahydrofolate ⇌ 10-Formyltetrahydrofolate | cytoplasm | - | Unassigned | -
NaN | H2O + 5,10-Methenyltetrahydrofolate + 5'-Phosphoribosylglycinamide → H+ + Tetrahydrofolate + 5'-Phosphoribosyl-N-formylglycinamide | cytoplasm | 2.1.2.2 | CAC1394 | -
5-Formyltetrahydrofolate cyclo-ligase (ADP-forming) | ATP + 0.48 H+ + 5-Formyltetrahydrofolate → ADP + Orthophosphate + 5,10-Methenyltetrahydrofolate | cytoplasm | 6.3.3.2 | CAC1090 | -

Subsystem: One carbon pool by folate